CellML model: A Bifurcation Analysis of Two Coupled Calcium Oscillators

Publication: PMID 12779457

This CellML model runs in both OpenCell and COR to produce an oscillating output similar to that from the original published model. The units have been checked and they are consistent.
ABSTRACT: In many cell types, asynchronous or synchronous oscillations in the concentration of intracellular free calcium occur in adjacent cells that are coupled by gap junctions. Such oscillations are believed to underlie oscillatory intercellular calcium waves in some cell types, and thus it is important to understand how they occur and are modified by intercellular coupling. Using a previous model of intracellular calcium oscillations in pancreatic acinar cells, this article explores the effects of coupling two cells with a simple linear diffusion term. Depending on the concentration of a signal molecule, inositol (1,4,5)-trisphosphate, coupling two identical cells by diffusion can give rise to synchronized in-phase oscillations, as well as different-amplitude in-phase oscillations and same-amplitude antiphase oscillations. Coupling two nonidentical cells leads to more complex behaviors such as cascades of period doubling and multiply periodic solutions. This study is a first step towards understanding the role and significance of the diffusion of calcium through gap junctions in the coordination of oscillatory calcium waves in a variety of cell types.
The original paper reference is cited below:
A bifurcation analysis of two coupled calcium oscillators, Michael Bindschadler and James Sneyd, 2001, CHAOS , 11, 237-246. PubMed ID: 12779457

Component h2
  values: h2 = 0.1
  d(h2)/dtime = phi3_c2 * (1 - h2) - phi1_c2 * phi2_c2 * h2 * p / (phi1_c2 * p + phi_1_c2)
Component j_pump
  j_pump_c1 = Vp * c1^2 / (Kp^2 + c1^2)
  j_pump_c2 = Vp * c2^2 / (Kp^2 + c2^2)
Component j_receptor
  j_receptor_c1 = kf * (p * h1 * phi1_c1 / (phi1_c1 * p + phi_1_c1))^4
  j_receptor_c2 = kf * (p * h2 * phi1_c2 / (phi1_c2 * p + phi_1_c2))^4
Component model_parameters
  values: Vp = 1.2 micro molar per second, kf = 28 micro molar per second, D = 0.01 per second, r4 = 20 per second, R5 = 1.6 micro molar, r2 = 100 second order rate, R3 = 50 micro molar, R1 = 6 micro molar, k3 = 1.6 micro molar per second, k1 = 44 micro molar per second, k2 = 26.5 micro molar per second, Kp = 0.18 micro molar, p = 0.2778 micro molar, j_leak = 0.2 micro molar per second
Component h1
  values: h1 = 0.8
  d(h1)/dtime = phi3_c1 * (1 - h1) - phi1_c1 * phi2_c1 * h1 * p / (phi1_c1 * p + phi_1_c1)
Component j_diffusion
  j_diffusion = D * (c2 - c1)
Component phi
  phi1_c1 = r2 * c1 / (R1 + c1)
  phi_1_c1 = k1 / (R3 + c1)
  phi2_c1 = (k2 + r4 * c1) / (R3 + c1)
  phi3_c1 = k3 / (R5 + c1)
  phi1_c2 = r2 * c2 / (R1 + c2)
  phi_1_c2 = k1 / (R3 + c2)
  phi2_c2 = (k2 + r4 * c2) / (R3 + c2)
  phi3_c2 = k3 / (R5 + c2)
Component c2
  values: c2 = 0.1 micro molar
  d(c2)/dtime = j_receptor_c2 - j_pump_c2 + j_leak + j_diffusion
Component c1
  values: c1 = 0.3 micro molar
  d(c1)/dtime = j_receptor_c1 - j_pump_c1 + j_leak + j_diffusion